Molecular Pathway in Thyroid Cancer
Oncogenesis of Thyroid Cancer. Enas Younis. Asian Pac J Cancer Prev. 2017;18(5):1191-1199. PMC5555522, F3

Molecular Pathway in Thyroid Cancer. The molecular pathogenesis of thyroid cancer includes dysregulation of the MAPK, phosphatidylinistol-3kinase (PI3KYAKT, and the TSHR cAMP signaling pathway. The MAPK pathway is frequently activated in thyroid cancer through point mutation of the BRAF and RAS and RET/PTC (Hsiao and Nikiforov, 2014).

Candidate Homo sapiens genes, from OCR of the figure and alias matching: TSHR, BRAF, PTEN, MTOR, TP53
Candidate Mus musculus genes, from OCR of the figure and alias matching: Tshr, gs, Gs, ras, Braf, Pten, Mtor
